A KEGG ortholog group

Pathways
* Neuroactive ligand-receptor interaction (map04080)

Functional classification
* KEGG Orthology (KO) > Brite Hierarchies > Protein families: signaling and cellular processes > G protein-coupled receptors
* G protein-coupled receptors > Rhodopsin family > Peptide > Neurotensin

The ortholog described above: neurotensin receptor 2
KEGG ortholog K04212
Symbol: NTSR2

Genes in model organisms
* Homo sapiens (human): NTSR2
* Mus musculus (house mouse): Ntsr2
* Rattus norvegicus (rat): Ntsr2

Cross-references
* GO: 0016492

References
* Chalon P et al. Molecular cloning of a levocabastine-sensitive neurotensin binding site. FEBS Lett 386:91-4 (1996) PMID:8647296
